3-(5-(-1-acetyl-2,3-dihydro-1H-indol-2-ylmethoxy)-3-tert-butylsulfanyl-1-(4-(5-methoxypyrimidin-2-yl)-benzyl)-1H-indol-2-yl)-2,2-dimethyl-propionic acid
Rattus norvegicus, Comparative Toxicogenomics Database, MeSH C549133

3-(5-(-1-acetyl-2,3-dihydro-1H-indol-2-ylmethoxy)-3-tert-butylsulfanyl-1-(4-(5-methoxypyrimidin-2-yl)-benzyl)-1H-indol-2-yl)-2,2-dimethyl-propionic acid results in decreased activity of protein:
- Alox5ap (PMID 19914828)
